Compound: Procarbazine
KEGG compound C07402

## Properties
- Formula: C12H19N3O
- Exact mass: 221.1528
- Mol weight: 221.30

## Comment
- Same as: D08423

## Cross-references
- CAS: 671-16-9
- PubChem: 9606
- ChEBI: 71417
- NIKKAJI: J3.018J
